Pathway: tricarboxylic acid cycle
Organism: Bordetella avium (strain 197N)

Class: Carbohydrate metabolism

Sub-pathway: oxaloacetate from (S)-malate (quinone route)
Step 1 of 1: Probable malate:quinone oxidoreductase, gene mqo (BAV0729), UniProt Q2KX12, EC 1.1.5.4
  (S)-malate + a quinone = a quinol + oxaloacetate [RHEA:46012]
  Cofactors: FAD
  Evidence for the pathway: by sequence model

Sub-pathway: succinate from succinyl-CoA (ligase route)
Step 1 of 1: Succinate--CoA ligase [ADP-forming] subunit beta, gene sucC (BAV2304), UniProt Q2KYF7, EC 6.2.1.5
  succinyl-CoA + ADP + phosphate => succinate + ATP + CoA [RHEA:17661]
  succinyl-CoA + GDP + phosphate => GTP + succinate + CoA [RHEA:22120]
  Cofactors: Mg(2+)
  Function: Succinyl-CoA synthetase functions in the citric acid cycle (TCA), coupling the hydrolysis of succinyl-CoA to the synthesis of either ATP or GTP and thus represents the only step of substrate-level phosphorylation in the TCA. The beta subunit provides nucleotide specificity of the enzyme and binds the substrate succinate, while the binding sites for coenzyme A and phosphate are found in the alpha subunit.
  Evidence for the pathway: by sequence model
